AOC1 (Homo sapiens): relations recorded in PathBank
These relations were computed from reaction records, so a cited paper may support only one of the underlying steps.

AOC1 catalyses a step that follows the step catalysed by HRH2.
AOC1 catalyses a step that precedes the step catalysed by CYBA; CYBB; DUOX1; DUOX2; NOX3; NOX4; PNPO [PMID 2051998, 3111885, 6380540, 8920635, 9119395, 9131641 and 9 more]; SDS; TPO [PMID 67547, 1722671, 8144586, 19764817].